alogliptin
organism not stated, Comparative Toxicogenomics Database, MeSH C520853

Alogliptin results in decreased activity of protein:
- DPP4 (PMID 19208898)
